Reaction: H2O + Formylkynurenine <-> L-Alanine + Formylanthranilate (SABIO-RK)
Pathways: Metabolic pathways; Tryptophan metabolism
KEGG Reaction: R03936
MetaNetX Reaction: MNXR108539

Pseudomonas fluorescens: kynureninase (EC 3.7.1.3), kynU (P83788). Source: The mechanism of kynurenine hydrolysis catalyzed by kynureninase (PMID 118164).
  Formylkynurenine + H2O => Formylanthranilate + L-Alanine; rate law Michaelis-Menten; pH 8, 25 °C; Vmax 2.667e-05 mol s^-1 g^-1, Km(Formylkynurenine) 0.0022 M, concentration(unknown compound) 0.087 mg/ml